Pathway figure: Roles of miR-33a and its target genes in prostate (top) and breast cancer (bottom), and the underlying mechanisms
Paper: Role of microRNA-33a in malignant cells. Chang Gao, et al. Oncol Lett. 2020 Sep;20(3):2537-2556. PMC7399786, F7
Automatic matches of the figure's words to Homo sapiens gene names (unchecked): EN2, TGFBR1, PIM1, CPT1A, HADHB, ZEB1, ROS1, ADAM9, EZH2, EIF5A2

Caption: Roles of miR-33a and its target genes in prostate (top) and breast cancer (bottom), and the underlying mechanisms. (A) miR-33a downregulation upregulates its target gene PIM1, as well as CPT1A and HADHB, which promote β-oxidation pathway and proliferation. (B) miR-33a upregulation downregulates EN-2, inhibiting proliferation, migration and invasion. (C) miR-33a upregulation inhibits its target gene TGFBRI, which further downregulates ZEB1, downregulating vimentin and upregulating fibronectin, leading to inhibition of EMT, metastasis, invasion and migration. (D) miR-33a upregulation downregulates its target genes ROS1 and ADAM9, inhibiting proliferation and migration. (E) miR-33a upregulation downregulates its target gene ABCA1, inhibiting radiosensitivity. (F) miR-33a upregulation downregulates its target gene EZH2, inhibiting proliferation and migration. (G) miR-33a upregulation inhibits its target gene eIF5A2, downregulating vimentin and upregulating E-cadherin, leading to inhibition of EMT and chemoresistance. Blue represents miR-33a; yellow represents the target genes of miR-33a; orange represents the downstream proteins; light green represents the signaling pathways and EMT processes; dark green represents the biological processes of cancer cells. miR, microRNA; EMT, epithelial-mesenchymal transition; PIM1, Pim-1 proto-oncogene; EN-2, engrailed homeobox 2; TFGBRI, transforming growth factor β receptor 1; ZEB1, Zinc finger E-Box binding homeobox 1; ADAM9, ADAM metallopeptidase domain 9; ABCA1, ATP-binding cassette transporter A1; EZH2, enhancer of zeste homolog 2; eIF5A2, eukaryotic translation initiation factor 5A2; CPT1A, carnitine palmitoyltransferase 1A; HADHB, hydroxyacyl-CoA dehydrogenase trifunctional multienzyme complex subunit β; ROS1, ROS proto-oncogene 1, receptor tyrosine kinase.
